Ortholog: halimadienyl-diphosphate synthase
KEGG ortholog K17811
EC: 5.5.1.16

[Functional classification]
KEGG Orthology (KO) > Not Included in Pathway or Brite > Unclassified: metabolism > Enzymes with EC numbers
Enzymes > 5. Isomerases > 5.5  Intramolecular lyases > 5.5.1  Intramolecular lyases (only sub-subclass identified to date) > 5.5.1.16  halimadienyl-diphosphate synthase

[Genes in model organisms]
Mycobacterium tuberculosis H37Rv: Rv3377c

[Cross-references]
GO: 0035439

[References]
Nakano C et al. Mycobacterium tuberculosis H37Rv3377c encodes the diterpene cyclase for producing the halimane skeleton. Chem Commun (Camb) 1016-8 (2005) PMID:15719101
